Regulation of mitochondrial quality control by PGAM5
The dual role of PGAM5 in inflammation. Yuxin Qi, et al. Exp Mol Med. 2025 Feb;57(2). PMC11873181, F2

a PGAM5 dephosphorylates Drp1 and facilitates its recruitment to mitochondria, thereby promoting mitochondrial fission and eliminating damaged mitochondrial segments via interactions with the ER and F-actin. b Left: in healthy mitochondria, PINK1 is translocated to the mitochondrial inner membrane and degraded by PARL, whereas PGAM5 is degraded by unoxidized KEAP1 before its translocation to the mitochondria. Right: in damaged mitochondria, PGAM5 replaces PINK1 as the substrate for PARL cleavage, resulting in the accumulation of PINK1 on the mitochondrial outer membrane. PINK1 recruits Parkin to ubiquitinate Parkin substrates, triggering mitophagy through the formation of autophagosomes and subsequent engulfment of mitochondria. In addition, PGAM5 can activate receptor-mediated mitophagy, such as FUNDC1-mediated mitophagy. c Damage to mitochondria causes PARL to cleave PGAM5, discharging it into the cytoplasm. The cleaved form of PGAM5 dephosphorylates β-catenin and induces its translocation to the nucleus, where it regulates the transcription of mitochondrial biogenesis-related target genes. Increased levels of the cleaved form of PGAM5 promote mitochondrial biogenesis. Notably, this mechanism does not involve the Wnt/β-catenin signaling pathway (left). Created with BioRender.com

Possible Homo sapiens genes, matched automatically to the figure's text: PARL, LRP5, LRP6, CTNNB1, APC, PGAM5
